Equilenin
Oryzias latipes, Comparative Toxicogenomics Database, MeSH D004855

Equilenin results in increased expression of mRNA:
- BMF, BTBD10, CAMLG, CHRND, CYP2A1, DGKB, IL1R2, KCTD4, LMO4, LRFN5B, MBOAT1, MED16, MRRF, NEDD4L, NUP62, OGT, PRIM1, RAB15, RAB32, RCAN1, RTN4, SH3BP5, SLC22A17, SMAD4, SREBF1, SRF, TCF7L2, UBXN4, USP7, YPEL1, ZNF217 (PMID 25611945)
- 1-SF, OL-VIT1, VIT-6 (PMID 26863931)

Equilenin results in decreased expression of mRNA:
- NDRG1 (PMID 25611945)
